KRT75: pathway-derived functional interactions
Reactome functional interaction network. Organism: Homo sapiens.

KRT75 is functionally linked, without direction, to [same complex, shared input] KRT10, KRT12, KRT13, KRT14, KRT15, KRT16, KRT17, KRT18, KRT19, KRT20, KRT23, KRT24, KRT25, KRT26, KRT27, KRT28, KRT31, KRT32, KRT33A, KRT33B, KRT34, KRT35, KRT36, KRT37, KRT38, KRT39, KRT40, KRT9.